Target: NEFH
Organism: Homo sapiens
Identifier: P12036
Protein name: Neurofilament heavy polypeptide

Regulation collected from pathway and interaction resources:
- GSK3B (Glycogen synthase kinase-3 beta) inhibits NEFH [HPRD, NetworKIN, PhosphoSite, SIGNOR, iPTMnet; PMID 17570479, 19530163, 12130654]
- MAPK1 (Mitogen-activated protein kinase 1) inhibits (majority of sources) or activates NEFH [CA1, Cui2007, HPRD, HPRD-phos, PhosphoPoint, PhosphoSite, SIGNOR, Wang, iPTMnet; PMID 9592082, 18510355]
- CDK5 (Cyclin-dependent kinase 5) activates NEFH [CA1, Cui2007, Wang; PMID 7760048]
- GSK3A (Glycogen synthase kinase-3 alpha) inhibits NEFH [SIGNOR; PMID 8627328]
- MAPK14 (Mitogen-activated protein kinase 14) acts on NEFH [KEGG, NetworKIN; PMID 17570479]
- PKN1 (Serine/threonine-protein kinase N1) acts on NEFH [HPRD, Lit-BM-17, PhosphoPoint; PMID 8621664]
- PPP2CA (Serine/threonine-protein phosphatase 2A catalytic subunit alpha isoform) acts on NEFH [DEPOD; PMID 20031277]
- PPP2CB (Serine/threonine-protein phosphatase 2A catalytic subunit beta isoform) acts on NEFH [DEPOD; PMID 20031277]
- PPP2R5C (Serine/threonine-protein phosphatase 2A 56 kDa regulatory subunit gamma isoform) inhibits NEFH [CA1, Cui2007, Wang; PMID 7760048]
- PPP3CA (Protein phosphatase 3 catalytic subunit alpha) acts on NEFH [DEPOD; PMID 20031277]
- PPP3CB (Serine/threonine-protein phosphatase 2B catalytic subunit beta isoform) acts on NEFH [DEPOD; PMID 20031277]
- PPP3CC (Serine/threonine-protein phosphatase 2B catalytic subunit gamma isoform) acts on NEFH [DEPOD; PMID 20031277]
- Signalling regulators without a cited paper, each activates NEFH: NTF3, PIN1 [Wang]
- REST (RE1-silencing transcription factor) represses transcription of NEFH [Pavlidis2021, ReMap, DoRothEA confidence D; PMID 19457133]
- Phosphorylation at Ser503 by GSK3B [HPRD, PhosphoSite, SIGNOR; PMID 12130654]
- Phosphorylation at Ser518 by MAPK1 [HPRD, KEA, PhosphoSite, SIGNOR; PMID 18510355, 9592082]
- Phosphorylation at Ser526 by MAPK1 [HPRD, KEA, PhosphoSite, SIGNOR; PMID 9592082]
- Phosphorylation at Ser532 by MAPK1 [HPRD, KEA, PhosphoSite, SIGNOR; PMID 9592082]
- Binding partners, no direction known: NEFL [BioGRID, HINT, HPRD; PMID 9388258, 33961781]

Intercellular roles and location: intracellular